Pathway figure: Protein-protein interaction network for the AGE-RAGE pathway
Paper: Chikungunya virus time course infection of human macrophages reveals intracellular signaling pathways relevant to repurposed therapeutics. Madison Gray, et al. PeerJ. 2022;10:e13090. PMC8944338, F3
Possible Homo sapiens genes, matched automatically to the figure's text: AGT, TGFB3, TGFB2, AGTR1, TGFB1, TGFBR2, AKT3, AKT1, TNF, ICAM1, MMP2, VEGFD, EDN1, SERPINE1, VEGFC, F3, IL6, THBD, VCAM1, SELE, IL1A, IL1B, CCL2, COL1A1, CCND1, PIK3R1, PIK3R3, VEGFB, COL1A2, VEGFA, MAPK8, PIK3CB, MAPK10, STAT1, STAT3, MAPK12, PIK3CD, AKT2, PIM1, JAK2, MAPK11, MAPK9, PIK3CA, MAPK1, MAPK13, PIK3R2, NFKB1, RELA, NFATC1, CASP3, MAPK3, MAPK14, PLCB4, PLCD1, AGER, BCL2, NOX1, PRKCB, BAX, KRAS, NOX4, PLCG1, PLCD3, PLCE1, CYBB, DIAPH1, PRKCA, CDC42, EGR1, SMAD3, RAC1, HRAS, SMAD4, TGFBR1, SMAD2, PRKCZ, PRKCD, PRKCE
Possible Mus musculus genes, matched automatically to the figure's text: Agt, Tgfb3, Tgfb2, Tgfb1, Tgfbr2, Akt3, Akt1, Tnf, Icam1, Mmp2, Vegfd, Edn1, Serpine1, Vegfc, F3, Il6, Thbd, Vcam1, Sele, Il1a, Il1b, Ccl2, Col1a1, Ccnd1, Pik3r1, Pik3r3, Vegfb, Col1a2, Vegfa, Mapk8, Pik3cb, Mapk10, Stat1, Stat3, Mapk12, Pik3cd, Akt2, Pim1, Jak2, Mapk11, Mapk9, Pik3ca, Mapk1, Mapk13, Pik3r2, Nfkb1, Rela, Nfatc1, Casp3, Mapk3, Mapk14, Plcb4, Plcd1, Ager, Bcl2, Nox1, Prkcb, Bax, Plcb3, Kras, Nox4, Plcb2, Plcg1, Plcd3, Plce1, Cybb, Diaph1, Prkca, Cdc42, Egr1, Smad3, Rac1, Hras, Smad4, Tgfbr1, Smad2, Prkcz, Prkcd, Prkce

Caption: Nodes in orange are members of the pathway that are significantly downregulated. Nodes in purple are members of the pathway that are significantly upregulated. Nodes in cyan are unaffected members of the pathway.
